MNXR117515: Trm1 (ambiguous)

Reaction: S-adenosyl-L-homocysteine + an N2-dimethylguanine26/N2-dimethylguanine27 + H(+) = an N2-dimethylguanine26/N2-methylguanine27 + S-adenosyl-L-methionine
Mass and charge balanced.
EC numbers: 2.1.1.215 (tRNA (guanine(26)-N(2)/guanine(27)-N(2))-dimethyltransferase)

The same reaction in each source database:
- MetaCyc RXN-12381: S-adenosyl-L-methionine + an N2-dimethylguanine26/N2-methylguanine27 => an N2-dimethylguanine26/N2-dimethylguanine27 + S-adenosyl-L-homocysteine + H+
- ModelSEED rxn22839 (Trm1 (ambiguous); RXN-12381.c; S-adenosyl-L-methionine:tRNA (guanine26-N2/guanine27-N2)-dimethyltransferase; Trm1[tRNA (m2(2)G26) methyltransferase]; tRNA (N2,N2-guanine)-dimethyltransferase; tRNA (guanine26-N2/guanine27-N2)-dimethyltransferase; tRNA (m2(2G26) methyltransferase): S-Adenosyl-L-methionine + tRNA-Containing-N2-Dimetgua-26-MeGua27 = S-Adenosyl-homocysteine + H+ + tRNA-Containing-N2-DiMeGua-26-DiMeGua27
